MNXR196315: reaction in the MetaNetX namespace

Reaction: 2-oxoglutarate (MNXM1368744) + 6 H(+) (MNXM1) + CoA (MNXM727276) = 2-Oxoglutaryl-CoA (MNXM1370830) + H2O (WATER)
Mass and charge balanced.
Compounds:
- 2-oxoglutarate (MNXM1368744; chebi:16810), C5H4O5, charge -2, SMILES O=C([O-])CCC(=O)C(=O)[O-]
- H(+) (MNXM1; mnx:PROTON), H, charge 1, SMILES [H+]
- CoA (MNXM727276; chebi:57287), C21H32N7O16P3S, charge -4, SMILES CC(C)(COP(=O)([O-])OP(=O)([O-])OC[C@H]1O[C@@H](N2C=NC3=C2N=CN=C3N)[C@H](O)[C@@H]1OP(=O)([O-])[O-])[C@@H](O)C(=O)NCCC(=O)NCCS
- 2-Oxoglutaryl-CoA (MNXM1370830; keggC:C20447), C26H40N7O20P3S, charge 0, SMILES CC(C)(COP(=O)(O)OP(=O)(O)OC[C@H]1O[C@@H](N2C=NC3=C2N=CN=C3N)[C@H](O)[C@@H]1OP(=O)(O)O)[C@@H](O)C(=O)NCCC(=O)NCCSC(=O)C(=O)CCC(=O)O
- H2O (WATER; mnx:WATER), H2O, charge 0, SMILES [H]O[H]
EC numbers: 3.1.2

The same reaction in each source database:
- KEGG R10210: 2-Oxoglutaryl-CoA + H2O <=> 2-Oxoglutarate + CoA
- MetaCyc RXN-13098: 2-oxoglutaryl-CoA + H2O => H+ + 2-oxoglutarate + coenzyme A
